dynein axonemal assembly factor 6
KEGG ortholog K24253
Symbol: DNAAF6, PIH1D3

[Diseases]
* Primary ciliary dyskinesia (H00564)

[Functional classification]
* KEGG Orthology (KO) > Brite Hierarchies > Protein families: signaling and cellular processes > Cilium and associated proteins
* KEGG Orthology (KO) > Brite Hierarchies > Protein families: signaling and cellular processes > Cytoskeleton proteins
* Cilium and associated proteins > Motile cilia and associated proteins > Dynein assembly factors
* Cytoskeleton proteins > Eukaryotic cytoskeleton proteins > Microtubules > Tubulin-binding proteins > Dyneins > Dynein-related proteins

[Genes in model organisms]
* Homo sapiens (human): DNAAF6
* Mus musculus (house mouse): Dnaaf6, Dnaaf6rt
* Drosophila melanogaster (fruit fly): Dnaaf6
* Rattus norvegicus (rat): Dnaaf6
* Danio rerio (zebrafish): dnaaf6

[References]
* Olcese C et al. X-linked primary ciliary dyskinesia due to mutations in the cytoplasmic axonemal dynein assembly factor PIH1D3. Nat Commun 8:14279 (2017) doi:10.1038/ncomms14279
